A human gene variant entry

Variations:
* mutations; OmimVar: 602769

Networks:
* Efferocytosis (nt06535)

Diseases:
* Acute myeloid leukemia (H00003)
* Tatton-Brown-Rahman syndrome (H02294)

The variant described above: DNMT3A deficiency
KEGG variant 1788v1, Homo sapiens
Type: Loss of function
Gene: DNMT3A  DNA (cytosine-5)-methyltransferase 3A isoform a

References:
* Tatton-Brown K et al. Mutations in the DNA methyltransferase gene DNMT3A cause an overgrowth syndrome with intellectual disability. Nat Genet 46:385-8 (2014) doi:10.1038/ng.2917
